Category: Derlin;Other_receptors
Organism: Homo sapiens
Source: Almen2009, classes

Members (3):
- DERL1, DERL2, DERL3